Acrolein (part 2 of 29)
Homo sapiens, Comparative Toxicogenomics Database, MeSH D000171

- [Acrolein binds to Acrolein] which binds to ALB protein (PMID 15207723)
- [Acrolein binds to ALB protein] which results in increased expression of HMOX1 mRNA (PMID 32530271)
- Acrolein binds to and results in increased oxidation of ALB protein (PMID 32530271)
- ALB protein inhibits the reaction [Acrolein results in increased expression of ATF3 mRNA] (PMID 32530271)
- ALB protein inhibits the reaction [Acrolein results in increased expression of HMOX1 mRNA] (PMID 32530271)
- dinitrophenylhydrazine binds to [Acrolein binds to ALB protein] (PMID 32530271)
- Hydralazine binds to [Acrolein binds to ALB protein] (PMID 32530271)
- Hydralazine inhibits the reaction [[Acrolein binds to ALB protein] which results in increased expression of HMOX1 mRNA] (PMID 32530271)
- [Acrolein co-treated with methacrylaldehyde co-treated with alpha-pinene co-treated with Ozone] results in increased oxidation of ALDH16A1 mRNA (PMID 32699268)
- [Acrolein co-treated with methacrylaldehyde co-treated with Ozone] results in increased oxidation of ALDH16A1 mRNA (PMID 32845096)
- [Air Pollutants results in increased abundance of [Acrolein co-treated with methacrylaldehyde co-treated with alpha-pinene co-treated with Ozone]] which results in increased oxidation of ALDH16A1 mRNA (PMID 32699268)
- Acrolein binds to and results in decreased activity of ALDH1A1 protein (PMID 22339434)
- ALDH1A1 protein results in increased oxidation of Acrolein (PMID 22339434)
- [NAD co-treated with propionaldehyde] inhibits the reaction [Acrolein results in decreased activity of ALDH1A1 protein] (PMID 22339434)
- NAD inhibits the reaction [Acrolein binds to and results in decreased activity of ALDH1A1 protein] (PMID 22339434)
- propionaldehyde inhibits the reaction [Acrolein results in decreased activity of ALDH1A1 protein] (PMID 22339434)
- [Acrolein co-treated with methacrylaldehyde co-treated with alpha-pinene co-treated with Ozone] results in increased oxidation of ALDH1A3 mRNA (PMID 32699268)
- [Acrolein co-treated with methacrylaldehyde co-treated with Ozone] results in increased oxidation of ALDH1A3 mRNA (PMID 32845096)
- [Air Pollutants results in increased abundance of [Acrolein co-treated with methacrylaldehyde co-treated with alpha-pinene co-treated with Ozone]] which results in increased oxidation of ALDH1A3 mRNA (PMID 32699268)
- [Acrolein co-treated with methacrylaldehyde co-treated with alpha-pinene co-treated with Ozone] results in decreased expression of and results in increased oxidation of ALDH1L1 mRNA (PMID 32699268)
- [Air Pollutants results in increased abundance of [Acrolein co-treated with methacrylaldehyde co-treated with alpha-pinene co-treated with Ozone]] which results in decreased expression of and results in increased oxidation of ALDH1L1 mRNA (PMID 32699268)
- Acrolein binds to and results in decreased activity of ALDH2 protein (PMID 22339434)
- ALDH2 protein results in increased oxidation of Acrolein (PMID 22339434)
- NAD inhibits the reaction [Acrolein binds to and results in decreased activity of ALDH2 protein] (PMID 22339434)
- [Acrolein co-treated with methacrylaldehyde co-treated with alpha-pinene co-treated with Ozone] affects the expression of and affects the oxidation of ALDH3A2 mRNA (PMID 32699268)
- [Acrolein co-treated with methacrylaldehyde co-treated with Ozone] results in decreased expression of ALDH3A2 mRNA (PMID 32845096)
- [Air Pollutants results in increased abundance of [Acrolein co-treated with methacrylaldehyde co-treated with alpha-pinene co-treated with Ozone]] which affects the expression of and affects the oxidation of ALDH3A2 mRNA (PMID 32699268)
- [Acrolein co-treated with methacrylaldehyde co-treated with alpha-pinene co-treated with Ozone] results in decreased expression of ALDH3B1 mRNA (PMID 32699268)
- [Air Pollutants results in increased abundance of [Acrolein co-treated with methacrylaldehyde co-treated with alpha-pinene co-treated with Ozone]] which results in decreased expression of ALDH3B1 mRNA (PMID 32699268)
- [Acrolein co-treated with methacrylaldehyde co-treated with alpha-pinene co-treated with Ozone] results in increased expression of and results in increased oxidation of ALDH7A1 mRNA (PMID 32699268)
- [Air Pollutants results in increased abundance of [Acrolein co-treated with methacrylaldehyde co-treated with alpha-pinene co-treated with Ozone]] which results in increased expression of and results in increased oxidation of ALDH7A1 mRNA (PMID 32699268)
- [Acrolein co-treated with methacrylaldehyde co-treated with alpha-pinene co-treated with Ozone] affects the expression of ALG13 mRNA (PMID 32699268)
- [Acrolein co-treated with methacrylaldehyde co-treated with Ozone] affects the expression of ALG13 mRNA (PMID 32845096)
- [Air Pollutants results in increased abundance of [Acrolein co-treated with methacrylaldehyde co-treated with alpha-pinene co-treated with Ozone]] which affects the expression of ALG13 mRNA (PMID 32699268)
- [Acrolein co-treated with methacrylaldehyde co-treated with alpha-pinene co-treated with Ozone] results in increased oxidation of ALKBH8 mRNA (PMID 32699268)
- [Air Pollutants results in increased abundance of [Acrolein co-treated with methacrylaldehyde co-treated with alpha-pinene co-treated with Ozone]] which results in increased oxidation of ALKBH8 mRNA (PMID 32699268)
- [Acrolein co-treated with methacrylaldehyde co-treated with alpha-pinene co-treated with Ozone] results in decreased expression of ALPK1 mRNA (PMID 32699268)
- [Air Pollutants results in increased abundance of [Acrolein co-treated with methacrylaldehyde co-treated with alpha-pinene co-treated with Ozone]] which results in decreased expression of ALPK1 mRNA (PMID 32699268)
- [[Volatile Organic Compounds results in increased abundance of Acrolein] which results in increased abundance of S-(2-carboxyethyl)-N-acetylcysteine] which results in increased expression of ALPL protein (PMID 34668566)
- [[Volatile Organic Compounds results in increased abundance of Acrolein] which results in increased abundance of S-(3-hydroxypropyl)cysteine N-acetate] which results in increased expression of ALPL protein (PMID 34668566)
- [Acrolein co-treated with methacrylaldehyde co-treated with alpha-pinene co-treated with Ozone] results in decreased expression of AMD1 mRNA (PMID 32699268)
- [Air Pollutants results in increased abundance of [Acrolein co-treated with methacrylaldehyde co-treated with alpha-pinene co-treated with Ozone]] which results in decreased expression of AMD1 mRNA (PMID 32699268)
- [Acrolein co-treated with methacrylaldehyde co-treated with alpha-pinene co-treated with Ozone] results in increased oxidation of AMDHD2 mRNA (PMID 32699268)
- [Air Pollutants results in increased abundance of [Acrolein co-treated with methacrylaldehyde co-treated with alpha-pinene co-treated with Ozone]] which results in increased oxidation of AMDHD2 mRNA (PMID 32699268)
- [Acrolein co-treated with methacrylaldehyde co-treated with alpha-pinene co-treated with Ozone] results in increased oxidation of AMFR mRNA (PMID 32699268)
- [Air Pollutants results in increased abundance of [Acrolein co-treated with methacrylaldehyde co-treated with alpha-pinene co-treated with Ozone]] which results in increased oxidation of AMFR mRNA (PMID 32699268)
- [Acrolein co-treated with methacrylaldehyde co-treated with alpha-pinene co-treated with Ozone] results in increased oxidation of AMMECR1L mRNA (PMID 32699268)
- [Air Pollutants results in increased abundance of [Acrolein co-treated with methacrylaldehyde co-treated with alpha-pinene co-treated with Ozone]] which results in increased oxidation of AMMECR1L mRNA (PMID 32699268)
- [Acrolein co-treated with methacrylaldehyde co-treated with alpha-pinene co-treated with Ozone] results in increased expression of AMOTL2 mRNA (PMID 32699268)
- [Acrolein co-treated with methacrylaldehyde co-treated with Ozone] results in increased expression of AMOTL2 mRNA (PMID 32845096)
- [Air Pollutants results in increased abundance of [Acrolein co-treated with methacrylaldehyde co-treated with alpha-pinene co-treated with Ozone]] which results in increased expression of AMOTL2 mRNA (PMID 32699268)
- [Acrolein co-treated with methacrylaldehyde co-treated with alpha-pinene co-treated with Ozone] results in decreased expression of AMPD2 mRNA (PMID 32699268)
- [Air Pollutants results in increased abundance of [Acrolein co-treated with methacrylaldehyde co-treated with alpha-pinene co-treated with Ozone]] which results in decreased expression of AMPD2 mRNA (PMID 32699268)
- [Acrolein co-treated with methacrylaldehyde co-treated with alpha-pinene co-treated with Ozone] results in increased oxidation of AMZ2 mRNA (PMID 32699268)
- [Air Pollutants results in increased abundance of [Acrolein co-treated with methacrylaldehyde co-treated with alpha-pinene co-treated with Ozone]] which results in increased oxidation of AMZ2 mRNA (PMID 32699268)
- [Acrolein co-treated with methacrylaldehyde co-treated with alpha-pinene co-treated with Ozone] results in increased expression of ANAPC11 mRNA (PMID 32699268)
- [Air Pollutants results in increased abundance of [Acrolein co-treated with methacrylaldehyde co-treated with alpha-pinene co-treated with Ozone]] which results in increased expression of ANAPC11 mRNA (PMID 32699268)
- [Acrolein co-treated with methacrylaldehyde co-treated with alpha-pinene co-treated with Ozone] results in increased oxidation of ANGPTL4 mRNA (PMID 32699268)
- [Air Pollutants results in increased abundance of [Acrolein co-treated with methacrylaldehyde co-treated with alpha-pinene co-treated with Ozone]] which results in increased oxidation of ANGPTL4 mRNA (PMID 32699268)
- [Acrolein co-treated with methacrylaldehyde co-treated with alpha-pinene co-treated with Ozone] results in increased oxidation of ANKFY1 mRNA (PMID 32699268)
- [Air Pollutants results in increased abundance of [Acrolein co-treated with methacrylaldehyde co-treated with alpha-pinene co-treated with Ozone]] which results in increased oxidation of ANKFY1 mRNA (PMID 32699268)
- [Acrolein co-treated with methacrylaldehyde co-treated with alpha-pinene co-treated with Ozone] results in increased oxidation of ANKHD1 mRNA (PMID 32699268)
- [Acrolein co-treated with methacrylaldehyde co-treated with Ozone] results in increased oxidation of ANKHD1 mRNA (PMID 32845096)
- [Air Pollutants results in increased abundance of [Acrolein co-treated with methacrylaldehyde co-treated with alpha-pinene co-treated with Ozone]] which results in increased oxidation of ANKHD1 mRNA (PMID 32699268)
- [Acrolein co-treated with methacrylaldehyde co-treated with alpha-pinene co-treated with Ozone] affects the expression of and affects the oxidation of ANKRD11 mRNA (PMID 32699268)
- [Air Pollutants results in increased abundance of [Acrolein co-treated with methacrylaldehyde co-treated with alpha-pinene co-treated with Ozone]] which affects the expression of and affects the oxidation of ANKRD11 mRNA (PMID 32699268)
- [Acrolein co-treated with methacrylaldehyde co-treated with alpha-pinene co-treated with Ozone] results in increased expression of ANO6 mRNA (PMID 32699268)
- [Air Pollutants results in increased abundance of [Acrolein co-treated with methacrylaldehyde co-treated with alpha-pinene co-treated with Ozone]] which results in increased expression of ANO6 mRNA (PMID 32699268)
- [Acrolein co-treated with methacrylaldehyde co-treated with alpha-pinene co-treated with Ozone] results in increased expression of ANTXR1 mRNA (PMID 32699268)
- [Air Pollutants results in increased abundance of [Acrolein co-treated with methacrylaldehyde co-treated with alpha-pinene co-treated with Ozone]] which results in increased expression of ANTXR1 mRNA (PMID 32699268)
- [Acrolein co-treated with methacrylaldehyde co-treated with alpha-pinene co-treated with Ozone] results in decreased expression of ANXA1 mRNA (PMID 32699268)
- [Air Pollutants results in increased abundance of [Acrolein co-treated with methacrylaldehyde co-treated with alpha-pinene co-treated with Ozone]] which results in decreased expression of ANXA1 mRNA (PMID 32699268)
- [Acrolein co-treated with methacrylaldehyde co-treated with alpha-pinene co-treated with Ozone] results in increased expression of AOPEP mRNA (PMID 32699268)
- [Air Pollutants results in increased abundance of [Acrolein co-treated with methacrylaldehyde co-treated with alpha-pinene co-treated with Ozone]] which results in increased expression of AOPEP mRNA (PMID 32699268)
- [Acrolein co-treated with methacrylaldehyde co-treated with alpha-pinene co-treated with Ozone] results in increased oxidation of AP1AR mRNA (PMID 32699268)
- [Air Pollutants results in increased abundance of [Acrolein co-treated with methacrylaldehyde co-treated with alpha-pinene co-treated with Ozone]] which results in increased oxidation of AP1AR mRNA (PMID 32699268)
- [Acrolein co-treated with methacrylaldehyde co-treated with alpha-pinene co-treated with Ozone] results in increased oxidation of AP1B1 mRNA (PMID 32699268)
- [Air Pollutants results in increased abundance of [Acrolein co-treated with methacrylaldehyde co-treated with alpha-pinene co-treated with Ozone]] which results in increased oxidation of AP1B1 mRNA (PMID 32699268)
- [Acrolein co-treated with methacrylaldehyde co-treated with alpha-pinene co-treated with Ozone] results in increased oxidation of AP1G1 mRNA (PMID 32699268)
- [Air Pollutants results in increased abundance of [Acrolein co-treated with methacrylaldehyde co-treated with alpha-pinene co-treated with Ozone]] which results in increased oxidation of AP1G1 mRNA (PMID 32699268)
- [Acrolein co-treated with methacrylaldehyde co-treated with alpha-pinene co-treated with Ozone] results in increased oxidation of AP1G2 mRNA (PMID 32699268)
- [Air Pollutants results in increased abundance of [Acrolein co-treated with methacrylaldehyde co-treated with alpha-pinene co-treated with Ozone]] which results in increased oxidation of AP1G2 mRNA (PMID 32699268)
- [Acrolein co-treated with methacrylaldehyde co-treated with alpha-pinene co-treated with Ozone] results in increased oxidation of AP1S1 mRNA (PMID 32699268)
- [Air Pollutants results in increased abundance of [Acrolein co-treated with methacrylaldehyde co-treated with alpha-pinene co-treated with Ozone]] which results in increased oxidation of AP1S1 mRNA (PMID 32699268)
- [Acrolein co-treated with methacrylaldehyde co-treated with alpha-pinene co-treated with Ozone] results in increased oxidation of AP2A1 mRNA (PMID 32699268)
- [Air Pollutants results in increased abundance of [Acrolein co-treated with methacrylaldehyde co-treated with alpha-pinene co-treated with Ozone]] which results in increased oxidation of AP2A1 mRNA (PMID 32699268)
- [Acrolein co-treated with methacrylaldehyde co-treated with alpha-pinene co-treated with Ozone] results in increased oxidation of AP2A2 mRNA (PMID 32699268)
- [Air Pollutants results in increased abundance of [Acrolein co-treated with methacrylaldehyde co-treated with alpha-pinene co-treated with Ozone]] which results in increased oxidation of AP2A2 mRNA (PMID 32699268)
- [Acrolein co-treated with methacrylaldehyde co-treated with Ozone] results in increased oxidation of AP2B1 mRNA (PMID 32845096)
- [Acrolein co-treated with methacrylaldehyde co-treated with alpha-pinene co-treated with Ozone] results in increased oxidation of AP2M1 mRNA (PMID 32699268)
- [Acrolein co-treated with methacrylaldehyde co-treated with Ozone] results in increased oxidation of AP2M1 mRNA (PMID 32845096)
- [Air Pollutants results in increased abundance of [Acrolein co-treated with methacrylaldehyde co-treated with alpha-pinene co-treated with Ozone]] which results in increased oxidation of AP2M1 mRNA (PMID 32699268)
- [Acrolein co-treated with methacrylaldehyde co-treated with alpha-pinene co-treated with Ozone] results in increased oxidation of AP3D1 mRNA (PMID 32699268)
- [Air Pollutants results in increased abundance of [Acrolein co-treated with methacrylaldehyde co-treated with alpha-pinene co-treated with Ozone]] which results in increased oxidation of AP3D1 mRNA (PMID 32699268)
- [Acrolein co-treated with methacrylaldehyde co-treated with alpha-pinene co-treated with Ozone] affects the expression of AP5Z1 mRNA (PMID 32699268)
- [Air Pollutants results in increased abundance of [Acrolein co-treated with methacrylaldehyde co-treated with alpha-pinene co-treated with Ozone]] which affects the expression of AP5Z1 mRNA (PMID 32699268)
- [Acrolein co-treated with methacrylaldehyde co-treated with alpha-pinene co-treated with Ozone] results in decreased expression of APBB2 mRNA (PMID 32699268)
- [Air Pollutants results in increased abundance of [Acrolein co-treated with methacrylaldehyde co-treated with alpha-pinene co-treated with Ozone]] which results in decreased expression of APBB2 mRNA (PMID 32699268)
- [Acrolein co-treated with methacrylaldehyde co-treated with alpha-pinene co-treated with Ozone] results in increased expression of APBB3 mRNA (PMID 32699268)
- [Air Pollutants results in increased abundance of [Acrolein co-treated with methacrylaldehyde co-treated with alpha-pinene co-treated with Ozone]] which results in increased expression of APBB3 mRNA (PMID 32699268)
- [Acrolein co-treated with methacrylaldehyde co-treated with Ozone] results in increased oxidation of API5 mRNA (PMID 32845096)
- [Acrolein co-treated with methacrylaldehyde co-treated with alpha-pinene co-treated with Ozone] results in increased oxidation of APLP2 mRNA (PMID 32699268)
- [Air Pollutants results in increased abundance of [Acrolein co-treated with methacrylaldehyde co-treated with alpha-pinene co-treated with Ozone]] which results in increased oxidation of APLP2 mRNA (PMID 32699268)
- [Acrolein affects the metabolism of APOA1 protein] which results in decreased secretion of Cholesterol (PMID 16126721)
- Acrolein inhibits the reaction [APOA1 protein affects the transport of Cholesterol] (PMID 16037261)
- [Acrolein co-treated with methacrylaldehyde co-treated with alpha-pinene co-treated with Ozone] results in decreased expression of APOL3 mRNA (PMID 32699268)
- [Acrolein co-treated with methacrylaldehyde co-treated with Ozone] results in decreased expression of APOL3 mRNA (PMID 32845096)
- [Air Pollutants results in increased abundance of [Acrolein co-treated with methacrylaldehyde co-treated with alpha-pinene co-treated with Ozone]] which results in decreased expression of APOL3 mRNA (PMID 32699268)
- [Acrolein co-treated with methacrylaldehyde co-treated with alpha-pinene co-treated with Ozone] results in decreased expression of APOLD1 mRNA (PMID 32699268)
- [Air Pollutants results in increased abundance of [Acrolein co-treated with methacrylaldehyde co-treated with alpha-pinene co-treated with Ozone]] which results in decreased expression of APOLD1 mRNA (PMID 32699268)
- [Acrolein binds to APP protein] binds to [Acrolein binds to APP protein] (PMID 16081039)
- [Acrolein co-treated with methacrylaldehyde co-treated with alpha-pinene co-treated with Ozone] results in increased expression of and results in increased oxidation of APP mRNA (PMID 32699268)
- [Acrolein co-treated with methacrylaldehyde co-treated with Ozone] results in increased oxidation of APP mRNA (PMID 32845096)
- Acrolein promotes the reaction [APP protein binds to APP protein] (PMID 16081039)
- [Air Pollutants results in increased abundance of [Acrolein co-treated with methacrylaldehyde co-treated with alpha-pinene co-treated with Ozone]] which results in increased expression of and results in increased oxidation of APP mRNA (PMID 32699268)
- APP protein promotes the reaction [Acrolein binds to Acrolein] (PMID 16081039)
- [Acrolein co-treated with methacrylaldehyde co-treated with alpha-pinene co-treated with Ozone] results in increased oxidation of APTX mRNA (PMID 32699268)
- [Air Pollutants results in increased abundance of [Acrolein co-treated with methacrylaldehyde co-treated with alpha-pinene co-treated with Ozone]] which results in increased oxidation of APTX mRNA (PMID 32699268)
- [Acrolein co-treated with methacrylaldehyde co-treated with alpha-pinene co-treated with Ozone] results in increased oxidation of AR mRNA (PMID 32699268)
- [Air Pollutants results in increased abundance of [Acrolein co-treated with methacrylaldehyde co-treated with alpha-pinene co-treated with Ozone]] which results in increased oxidation of AR mRNA (PMID 32699268)
- [Acrolein co-treated with methacrylaldehyde co-treated with alpha-pinene co-treated with Ozone] results in decreased expression of and results in increased oxidation of ARAP1 mRNA (PMID 32699268)
- [Air Pollutants results in increased abundance of [Acrolein co-treated with methacrylaldehyde co-treated with alpha-pinene co-treated with Ozone]] which results in decreased expression of and results in increased oxidation of ARAP1 mRNA (PMID 32699268)
- [Acrolein co-treated with methacrylaldehyde co-treated with alpha-pinene co-treated with Ozone] results in increased oxidation of ARCN1 mRNA (PMID 32699268)
- [Air Pollutants results in increased abundance of [Acrolein co-treated with methacrylaldehyde co-treated with alpha-pinene co-treated with Ozone]] which results in increased oxidation of ARCN1 mRNA (PMID 32699268)
- [Acrolein co-treated with methacrylaldehyde co-treated with alpha-pinene co-treated with Ozone] results in increased expression of AREL1 mRNA (PMID 32699268)
- [Acrolein co-treated with methacrylaldehyde co-treated with Ozone] results in increased expression of AREL1 mRNA (PMID 32845096)
- [Air Pollutants results in increased abundance of [Acrolein co-treated with methacrylaldehyde co-treated with alpha-pinene co-treated with Ozone]] which results in increased expression of AREL1 mRNA (PMID 32699268)
- [Acrolein co-treated with methacrylaldehyde co-treated with alpha-pinene co-treated with Ozone] results in increased expression of and results in increased oxidation of ARFGAP2 mRNA (PMID 32699268)
- [Air Pollutants results in increased abundance of [Acrolein co-treated with methacrylaldehyde co-treated with alpha-pinene co-treated with Ozone]] which results in increased expression of and results in increased oxidation of ARFGAP2 mRNA (PMID 32699268)
- [Acrolein co-treated with methacrylaldehyde co-treated with alpha-pinene co-treated with Ozone] results in increased oxidation of ARFGAP3 mRNA (PMID 32699268)
- [Air Pollutants results in increased abundance of [Acrolein co-treated with methacrylaldehyde co-treated with alpha-pinene co-treated with Ozone]] which results in increased oxidation of ARFGAP3 mRNA (PMID 32699268)
- [Acrolein co-treated with methacrylaldehyde co-treated with alpha-pinene co-treated with Ozone] results in increased oxidation of ARFGEF1 mRNA (PMID 32699268)
- [Air Pollutants results in increased abundance of [Acrolein co-treated with methacrylaldehyde co-treated with alpha-pinene co-treated with Ozone]] which results in increased oxidation of ARFGEF1 mRNA (PMID 32699268)
- [Acrolein co-treated with methacrylaldehyde co-treated with alpha-pinene co-treated with Ozone] results in decreased expression of ARFIP1 mRNA (PMID 32699268)
- [Air Pollutants results in increased abundance of [Acrolein co-treated with methacrylaldehyde co-treated with alpha-pinene co-treated with Ozone]] which results in decreased expression of ARFIP1 mRNA (PMID 32699268)
- [Acrolein co-treated with methacrylaldehyde co-treated with alpha-pinene co-treated with Ozone] results in increased expression of ARFIP2 mRNA (PMID 32699268)
- [Air Pollutants results in increased abundance of [Acrolein co-treated with methacrylaldehyde co-treated with alpha-pinene co-treated with Ozone]] which results in increased expression of ARFIP2 mRNA (PMID 32699268)
- [Acrolein co-treated with methacrylaldehyde co-treated with alpha-pinene co-treated with Ozone] results in increased oxidation of ARHGAP19 mRNA (PMID 32699268)
- [Air Pollutants results in increased abundance of [Acrolein co-treated with methacrylaldehyde co-treated with alpha-pinene co-treated with Ozone]] which results in increased oxidation of ARHGAP19 mRNA (PMID 32699268)
- [Acrolein co-treated with methacrylaldehyde co-treated with Ozone] results in increased oxidation of ARHGAP21 mRNA (PMID 32845096)
- [Acrolein co-treated with methacrylaldehyde co-treated with alpha-pinene co-treated with Ozone] results in decreased expression of ARHGAP23 mRNA (PMID 32699268)
- [Air Pollutants results in increased abundance of [Acrolein co-treated with methacrylaldehyde co-treated with alpha-pinene co-treated with Ozone]] which results in decreased expression of ARHGAP23 mRNA (PMID 32699268)
- [Acrolein co-treated with methacrylaldehyde co-treated with alpha-pinene co-treated with Ozone] results in increased oxidation of ARHGAP26 mRNA (PMID 32699268)
- [Air Pollutants results in increased abundance of [Acrolein co-treated with methacrylaldehyde co-treated with alpha-pinene co-treated with Ozone]] which results in increased oxidation of ARHGAP26 mRNA (PMID 32699268)
- [Acrolein co-treated with methacrylaldehyde co-treated with alpha-pinene co-treated with Ozone] results in increased oxidation of ARHGDIB mRNA (PMID 32699268)
- [Air Pollutants results in increased abundance of [Acrolein co-treated with methacrylaldehyde co-treated with alpha-pinene co-treated with Ozone]] which results in increased oxidation of ARHGDIB mRNA (PMID 32699268)
- [Acrolein co-treated with methacrylaldehyde co-treated with alpha-pinene co-treated with Ozone] results in increased oxidation of ARHGEF16 mRNA (PMID 32699268)
- [Air Pollutants results in increased abundance of [Acrolein co-treated with methacrylaldehyde co-treated with alpha-pinene co-treated with Ozone]] which results in increased oxidation of ARHGEF16 mRNA (PMID 32699268)
- [Acrolein co-treated with methacrylaldehyde co-treated with alpha-pinene co-treated with Ozone] results in decreased expression of ARHGEF9 mRNA (PMID 32699268)
- [Air Pollutants results in increased abundance of [Acrolein co-treated with methacrylaldehyde co-treated with alpha-pinene co-treated with Ozone]] which results in decreased expression of ARHGEF9 mRNA (PMID 32699268)
- [Acrolein co-treated with methacrylaldehyde co-treated with alpha-pinene co-treated with Ozone] results in increased oxidation of ARID1B mRNA (PMID 32699268)
- [Air Pollutants results in increased abundance of [Acrolein co-treated with methacrylaldehyde co-treated with alpha-pinene co-treated with Ozone]] which results in increased oxidation of ARID1B mRNA (PMID 32699268)
- [Acrolein co-treated with methacrylaldehyde co-treated with alpha-pinene co-treated with Ozone] results in increased expression of ARID4B mRNA (PMID 32699268)
- [Acrolein co-treated with methacrylaldehyde co-treated with Ozone] results in increased expression of ARID4B mRNA (PMID 32845096)
- [Air Pollutants results in increased abundance of [Acrolein co-treated with methacrylaldehyde co-treated with alpha-pinene co-treated with Ozone]] which results in increased expression of ARID4B mRNA (PMID 32699268)
- [Acrolein co-treated with methacrylaldehyde co-treated with alpha-pinene co-treated with Ozone] results in decreased expression of ARID5A mRNA (PMID 32699268)
- [Air Pollutants results in increased abundance of [Acrolein co-treated with methacrylaldehyde co-treated with alpha-pinene co-treated with Ozone]] which results in decreased expression of ARID5A mRNA (PMID 32699268)
- [Acrolein co-treated with methacrylaldehyde co-treated with alpha-pinene co-treated with Ozone] results in increased expression of ARIH2 mRNA (PMID 32699268)
- [Air Pollutants results in increased abundance of [Acrolein co-treated with methacrylaldehyde co-treated with alpha-pinene co-treated with Ozone]] which results in increased expression of ARIH2 mRNA (PMID 32699268)
- [Acrolein co-treated with methacrylaldehyde co-treated with alpha-pinene co-treated with Ozone] results in decreased expression of ARL5B mRNA (PMID 32699268)
- [Air Pollutants results in increased abundance of [Acrolein co-treated with methacrylaldehyde co-treated with alpha-pinene co-treated with Ozone]] which results in decreased expression of ARL5B mRNA (PMID 32699268)
- [Acrolein co-treated with methacrylaldehyde co-treated with alpha-pinene co-treated with Ozone] results in increased expression of ARL6IP4 mRNA (PMID 32699268)
- [Air Pollutants results in increased abundance of [Acrolein co-treated with methacrylaldehyde co-treated with alpha-pinene co-treated with Ozone]] which results in increased expression of ARL6IP4 mRNA (PMID 32699268)
- [Acrolein co-treated with methacrylaldehyde co-treated with alpha-pinene co-treated with Ozone] results in increased oxidation of ARL8B mRNA (PMID 32699268)
- [Air Pollutants results in increased abundance of [Acrolein co-treated with methacrylaldehyde co-treated with alpha-pinene co-treated with Ozone]] which results in increased oxidation of ARL8B mRNA (PMID 32699268)
- [Acrolein co-treated with methacrylaldehyde co-treated with alpha-pinene co-treated with Ozone] results in decreased expression of ARMCX2 mRNA (PMID 32699268)
- [Air Pollutants results in increased abundance of [Acrolein co-treated with methacrylaldehyde co-treated with alpha-pinene co-treated with Ozone]] which results in decreased expression of ARMCX2 mRNA (PMID 32699268)
- [Acrolein co-treated with methacrylaldehyde co-treated with alpha-pinene co-treated with Ozone] results in decreased expression of ARNT mRNA (PMID 32699268)
